nr2f5 (ZFIN:ZDB-GENE-990415-253)
Organism: Danio rerio
Type: Gene Ontology causal activity model

Annotated activities:
- nr2f5 acts causally upstream of or within response to retinoic acid [PMID 18230668]